Target: RBM38
Organism: Homo sapiens
Identifier: Q9H0Z9
Protein name: RNA-binding protein 38

Regulation collected from pathway and interaction resources:
- GSK3B (Glycogen synthase kinase-3 beta) inhibits RBM38 [PhosphoSite, SIGNOR, iPTMnet; PMID 24142875, 25622105, 25823026, 30591552, 33472892]
- PPM1D (Protein phosphatase 1D) activates RBM38 [REACH, SIGNOR; PMID 25823026, 28794999]
- Signalling regulators without a cited paper, each activates RBM38: RPS6KA4, TP53 [Wang]
- E2F1 (Transcription factor E2F1) induces transcription of RBM38 [ExTRI, NTNU.Curated, PAZAR, TRRUST, DoRothEA confidence A; PMID 22798430]
- hsa-let-7b* targets the mRNA of RBM38 [miRTarBase; PMID 33472892]
- HOTAIR acts on RBM38 [ncRDeathDB; PMID 24663081]
- Dephosphorylation at Ser195 by PPM1D [SIGNOR; PMID 25823026]
- Phosphorylation at Ser195 by GSK3B [PhosphoSite, SIGNOR; PMID 24142875]

Intercellular roles and location: intracellular